Regulon: ulaR regulon
Species: Escherichia coli K-12 MG1655
Database: CoryneRegNet 7
Regulator gene: b4191, DNA-binding transcriptional repressor UlaR

Repressed targets (7):
Operon starting at b4193
  - ulaE (b4197), L-ribulose-5-phosphate 3-epimerase UlaE: experimental (RegulonDB)
  - ulaF (b4198), L-ribulose-5-phosphate 4-epimerase UlaF: experimental (RegulonDB)
  - ulaA (b4193), L-ascorbate specific PTS enzyme IIC component: site CATTTAATCATAAATAATCT and TGATTACTTTTGAAAATTAG, experimental (RegulonDB)
  - ulaC (b4195), L-ascorbate specific PTS enzyme IIA component: experimental (RegulonDB)
  - ulaD (b4196), 3-keto-L-gulonate-6-phosphate decarboxylase UlaD: experimental (RegulonDB)
  - ulaB (b4194), L-ascorbate specific PTS enzyme IIB component: experimental (RegulonDB)
- ulaG (b4192), L-ascorbate-6-phosphate lactonase: site TGATTGGTTTTGATTAATCC and TGATAGTTCAATTCGAATCA, experimental (RegulonDB)
